References for The Bacterial Microcompartment Shell/Pore-forming Protein-3 (BMC-SP3) Family (TC 1.S.3)

Bonacci, W., P.K. Teng, B. Afonso, H. Niederholtmeyer, P. Grob, P.A. Silver, and D.F. Savage. (2012). Modularity of a carbon-fixing protein organelle. Proc. Natl. Acad. Sci. USA 109: 478-483.
Cai, F., M. Sutter, J.C. Cameron, D.N. Stanley, J.N. Kinney, and C.A. Kerfeld. (2013). The structure of CcmP, a tandem bacterial microcompartment domain protein from the β-carboxysome, forms a subcompartment within a microcompartment. J. Biol. Chem. 288: 16055-16063.
Larsson, A.M., D. Hasse, K. Valegård, and I. Andersson. (2017). Crystal structures of β-carboxysome shell protein CcmP: ligand binding correlates with the closed or open central pore. J Exp Bot 68: 3857-3867.